EC 2.7.11.31: [hydroxymethylglutaryl-CoA reductase (NADPH)] kinase (BRENDA) (part 6 of 9)
Variants in Homo sapiens: S182A (site-directed mutagenesis, no effect on enzyme activity) [Wang 2002]; R70Q (site-directed mutagenesis, marked increase in activity, largely AMP-independent) [Hamilton 2001]; K45R (site-directed mutagenesis, a dominant-negative mutant, expression leads to accumulation of lipids in cells) [Zang 2004]; T172D (site-directed mutagenesis, constitutively active mutant of AMPK, insensitive to metformin) [Zang 2004]; D157A (a dominant negative mutant of AMPKalpha1) [Viana 2008]; T172D (an AMPKa11-312 constitutively active mutant) [Viana 2008]; K45R (a dominant negative AMPK mutant) [McGee 2008]; T172D (a constitutively active AMPK mutant) [McGee 2008]; R225W (naturally occuring mutation of the gamma3 subunit, which leads to a 2fold increased AMPK activity, a 90% increase in skeletal muscle glycogen content and a 30% decrease in triglycerides) [Osler 2008]; activating mutations in AMPK can cause heart disease, detailed overview [Hardie 2008]; AMPK silencing increases PDGF-induced proliferation of hepatic stellate cells [Caligiuri 2008]; a dominant negative AMP-activated protein kinase mutant abrogates rosiglitazone-stimulated Ser1177 phosphorylation and NO production in endothelial cells [Boyle 2008]; AMPK-specific small interfering RNA knockdown [Cao 2008]; overexpression of the kinase-negative AMPK inhibits enzyme activation by 2-deoxyglucose [Miyamoto 2008]; enzyme inhibition by expression of a dominant negative expression vector with kinase-dead form of AMPKalpha2 [Han 2009]; K45R (dominant-negative, kinase-dead mutant of the AMPK alpha1 subunit) [Gusarova 2009]; C-terminal truncation of AMPKalpha at residue 312 yields a protein that is active upon phosphorylation of Thr172 in the absence of beta and gamma subunits, which is refered to as the AMPK catalytic domain and commonly used to substitute for AMPK heterotrimeric complex in in vitro kinase assays [Yu 2016]; K45R (site-directed mutagenesis, a kinase dead mutant AMPK, the mutant is ineffective in inhibiting heterotetrameric K+-channel KCNQ1/KCNE1) [Alesutan 2011]; R70Q (site-directed mutagenesis, the constitutively active mutant is more effective in inhibiting heterotetrameric K+-channel KCNQ1/KCNE1 than the wild-type enzyme) [Alesutan 2011]
Subunits in Homo sapiens: heterotrimer [Winder 1999, Hamilton 2001, Morrow 2003, McBride 2009, Singh 2020]; heterotrimeric serine/threonine kinase consists of a catalytic alpha-subunit and 2 regulatory subunits beta and gamma, each subunit exists as multiple isoforms, alpha1, alpha2, beta1, beta2, gamma1, gamma2 and gamma3, giving 12 different possible combinantions of holoenzyme with different tissue distribution and subcellular localization [Hamilton 2001]; trimer (heterotrimeric AMPK consists of a catalytic alpha subunit, and regulatory beta and gamma subunits) [Li 2008]; several isoforms for each of the three AMPK subunits, including alpha1, alpha2, beta1, beta2, gamma1, gamma2, and gamma3, AMPKalpha subunit possesses a highly conserved, N-terminal catalytic domain that contains the activating phosphorylation site Thr172, an autoinhibitory domain, and a C-terminus that contains the domains required for binding with the beta and gamma subunits, subunit structures, overview [Witczak 2008]; trimer (in human skeletal muscle, the alpha2beta2gamma3 complexes constitute the majority of AMPK heterotrimers) [Witczak 2008]; trimer (alphabetagamma heterotrimer composed of different alpha, beta, and gamma subunit variants) [McGee 2008]; trimer (different heterotrimers resulting in different isozymes, the alphabetagamma composition can be formed by two different alpha subunit variants, two different beta and three different gamma subunits, overview) [Osler 2008]; trimer (AMPK exists as heterotrimeric complexes comprising catalytic alpha subunits and regulatory beta and gamma subunits, with multiple genes encoding each subunit in mammals, alpha1, alpha2, beta1, beta2, gamma1, gamma2, gamma3) [Hardie 2008]; AMPK consists of a catalytic alpha subunit and two non-catalytic subunits,beta and gamma, each with multiple isoforms that form active 1:1:1 heterotrimers [Iseli 2008]; heterotrimer (enzyme AMPK is composed of AMPKalpha, beta and gamma subunits) [Sano 2013]; heterotrimer (AMPK exists as a heterotrimeric complex, composed of a catalytic subunit (alpha) and two regulatory subunits (beta and gamma), each present as multiple isoforms) [Rajamohan 2016]; x * 37953, recombinant phosphorylated AMPK alpha1 subunit, mass spectrometry [Yu 2016]; heterotrimer (enzyme AMPK is a heterotrimeric protein complex composed of a catalytic subunit (alpha) and two regulatory subunits (beta and gamma)) [Yu 2016]; heterotrimer (1 * 64000, recombinant His-tagged alpha2 subunit, + 1 * 54000, recombinant His-tagged beta2 subunit, + 1* 33000, recombinant His-tagged gamma3 subunit, SDS-PAGE) [Rajamohan 2010]
Subunits in Homo sapiens: AMPK is a heterotrimeric enzyme with a catalytic (alpha) subunit and two regulatory (beta and gamma) subunits [Rajamohan 2010]
Molecular weight in Homo sapiens: 25000 Da [Yu 2016]; 54000 Da [Rajamohan 2010]; 64000 Da [Rajamohan 2010]; 155000 Da (recombinant His-tagged full-length alpha2beta2gamma3 heterotrimeric AMPK complex, gel filtration) [Rajamohan 2010]
pH optimum in Homo sapiens: 7 (assay at) [Browne 2004, Han 2009]; 7.5 (assay at) [Miyamoto 2008, Iseli 2008, Rajamohan 2016, Rajamohan 2010]; 7.4 (assay at) [Thali 2010]
Temperature optimum in Homo sapiens: 30 °C (assay at) [Beg 1984b, Crawford 2005, Browne 2004, Iseli 2008, Han 2009, Rajamohan 2016]; 25 °C (assay at) [Miyamoto 2008]; 37 °C (assay at) [Thali 2010]; 22 °C (assay at room temperature) [Rajamohan 2010]
Crystal structure in Homo sapiens: crystal structure of the inactive, apo-form of AMPK alpha2 subunit N-terminal kinase catalytic domain (KCD, residues 10-278 inclusive), shows that it adopts a canonical bilobal structure with the active site forming a cleft between the two lobes. The small N-terminal lobe (residues 1-97) is composed of a five-stranded beta-sheet (beta1-beta5), with an alpha-helix (termed the C-helix) positioned between strands beta3 and beta4 and lying to one side of the beta sheet. Glu-64 within the C-helix is important for aligning the phosphates of ATP in the correct orientation for catalysis. A Gly-X-Gly-X-X-Gly P-loop motif connecting strands beta1 and beta2 is evident in the structure. This interacts with the beta phosphate group of ATP when the active site is occupied. The larger C-terminal lobe is predominantly (63%) alpha-helical (alphaD-alphaI) and contains determinants and structural features that dictate protein substrate binding. The two lobes are connected via a short, flexible hinge region that allows rotation of the two lobes relative to each other [Oakhill 2009]
Cloning in Homo sapiens: cDNA identified with porcine cDNA [Stapleton 1996]; AMPK heterotrimer expressed in COS7 cells [Hamilton 2001]; expression of mutant enzymes in Escherichia coli and, via adenovirus transfection, in Hep-G2 cells [Zang 2004]; expression of His-tagged isozymes alpha1 and alpha2 in Escherichia coli [Crawford 2005]; expression of the AMPKalpha1 dominant negative mutant D175A in fibroblasts as GFP-tagged enzyme using an adenoviral transfection system [Viana 2008]; transient expression of wild-type and mutant enzymes in COS-7 cells, co-expression with histone deacetylase 5 [McGee 2008]; quantitative AMPK expression analysis in different tissues with or without glucocorticosteroid treatment, overview [Christ-Crain 2008]; alpha, beta and subunit encoding genes, phylogenetic trees [Hardie 2008]; expression of wild-type and mutant enzyme in human aortic endothelial cells [Boyle 2008]; expression of GST-fused constitutively active form of AMPK alpha1, residues 1-312, and of the kinase-dead mutant AMPK in HEK-193 cells [Miyamoto 2008]; expression of His6-tagged beta1(186-270)gamma1 complex and of GST-tagged isozyme AMPK alpha1beta1gamma1 in Spodoptera frugiperda Sf21 cells [Iseli 2008]; expression of a dominant negative kinase-dead form of AMPKalpha2 in HeLa cells [Han 2009]; AMPK alpha subunits (alpha1 and alpha2) tagged with green fluorescent protein at the N-terminus and co-expressed with beta and gamma subunits in CCL13 cells [McBride 2009]; wild-type AMPK transiently transfected into SH-SY5Y cells [Choi 2010]; ATII cells infected with a hemagglutinin-tagged adenovirus carrying the dominant-negative mutant K45R of the AMPK alpha1 subunit or with an adenovirus expressing a constitutively active AMPK alpha variant or with an adenovirus expressing a constitutively active AMPK alpha variant in which Thr172 is replaced with aspartate in the truncated AMPK alpha subunit, comprising residues 1 to 312. A549 cells transfected with AMPK alpha1 [Gusarova 2009]; recombinant coexpression of different His6-tagged subunit constructs in Escherichia coli strain BL21-CodonPlusTM (DE3)-RIPL, coexpression with biotin-ligase (BirA) [Rajamohan 2016]; recombinant expression of His-tagged AMPK catalytic domain in Escherichia coli strain Rossetta (DE3) [Yu 2016]; wild-type HA-tagged AMPKalpha1, FLAG-tagged AMPKbeta1, HA-tagged AMPKgamma1, constitutively active HA-tagged AMPKgamma1 mutant R70Q , kinase dead mutant HA-tagged AMPKalpha1 mutant K45R, and wild type HA-tagged AMPK alpha2, recombinant expression in Xenopus laevis oocytes. Coexpression with human KCNQ1/KCNE1. AMPK inhibites voltage-gated outward currents in KCNQ1/KCNE1-expressing Xenopus oocytes. Coexpression of the AMP-activated protein kinase, i.e. AMPKalpha1, AMPKbeta1, and AMPKgamma1 [Alesutan 2011]
Cloning in Homo sapiens: functional His-tagged full-length recombinant alpha2beta2gamma3 heterotrimeric complex of human AMP-activated protein kinase is recombinantly expressed in Escherichia coli strain CodonPlus(DE3)-RIPL. All three subunits of AMPK alpha2beta2gamma3 are transcribed as a single tricistronic transcript driven by the T7 RNA polymerase promoter, allowing spontaneous formation of the heterotrimeric complex in the bacterial cytosol [Rajamohan 2010]
Purification in Homo sapiens: partial [Beg 1984b]; recombinant His-tagged isozymes alpha1 and alpha2 from Escherichia coli by nickel affinity chromatography [Crawford 2005]; from KB cells by several steps including immunoprecipitation [Browne 2004]; recombinant GST-tagged isozyme AMPK alpha1beta1gamma1 from Spodoptera frugiperda Sf21 cells by glutathione affinity and anion exchange chromatography, and gel filtration [Iseli 2008]; different recombinant His6-tagged subunit constructs from Escherichia coli strain BL21-CodonPlusTM (DE3)-RIPL by nickel affinity chromatography and dialysis [Rajamohan 2016]; functional full-length recombinant alpha2beta2gamma3 heterotrimeric complex of human AMP-activated protein kinase from Escherichia coli strain CodonPlus(DE3)-RIPL by nickel affinity chromatography, dialysis and two steps of gel filtration [Rajamohan 2010]
Application in Homo sapiens: medicine (decreasing the ischaemic-induced activation of AMPK may be a therapeutic approach to treating ischaemic heart disease, AMPK may be an important pharmacological target for improving cardiac efficiency following ischaemia) [Hopkins 2003]; medicine (defects or disuse of the AMPK signaling system would be predicted to result in many of the metabolic perturbations observed in type 2 diabetes mellitus) [Winder 1999]; drug development (pharmacological activators of AMPK can act as treatments for diabetes and the metabolic syndrome) [Hardie 2008]; drug development (AMPK is a highly attractive target for the prevention and treatment of type 2 diabetes and other disorders of the metabolic syndrome, and to curb the prevalence and costs of type 2 diabetes) [Hegarty 2009]; drug development (AMPK is regarded as one of the most promising targets for new drugs to treat the growing incidence of metabolic diseases such as obesity and type 2 diabetes and cardiovascular disease) [Oakhill 2009]; drug development (AMPK represents an attractive therapeutic target for vascular disease treatment) [Li 2010]; drug development (activating AMPK may have therapeutic potential in treating dry macular degeneration) [Qin 2008]; medicine (implication of AMPK in the pathogenesis of chronic intestinal inflammatory conditions, such as inflammatory bowel disease) [Scharl 2009]; drug development (targeting SIRT1-AMPK pathway may serve as a new target for the development of new anti HIV-1 agents) [Zhang 2009b]; drug development (design and development of isoform-selective AMPK activators that are likely to be useful for the treatment of cardiovascular and metabolic diseases) [Rajamohan 2016]; drug development (AMPK alpha2beta2gamma3 is an attractive target for drug development for diabetes and metabolic syndrome) [Rajamohan 2010]
Names used in Homo sapiens: AMP-activated protein kinase [Zang 2004, Browne 2004, Li 2008, Viana 2008, Witczak 2008, McGee 2008, Osler 2008, Hardie 2008, Boyle 2008, Cao 2008, Miyamoto 2008, Iseli 2008, Irrcher 2008, Hegarty 2009, Oakhill 2009, McBride 2009, Choi 2010, Vazquez-Martin 2009, Zou 2008, Li 2010, Choi 2008, Qin 2008, Scharl 2009, Kola 2008, Gusarova 2009]; AMP-activated protein kinase [Hien 2010, Spasic 2009, Khanal 2010, Zhang 2009b, Thali 2010, Rajamohan 2016, Yu 2016, Alesutan 2011, Rajamohan 2010]; AMPK [Zang 2004, Browne 2004, Li 2008, Viana 2008, Witczak 2008, McGee 2008, Osler 2008, Christ-Crain 2008, Hardie 2008, Caligiuri 2008, Boyle 2008, Miyamoto 2008, Iseli 2008, Han 2009, Irrcher 2008, Hegarty 2009, Oakhill 2009, McBride 2009, Choi 2010, Vazquez-Martin 2009, Zou 2008, Li 2010, Choi 2008, Qin 2008, Scharl 2009]; AMPK [Kola 2008, Gusarova 2009, Hien 2010, Spasic 2009, Khanal 2010, Zhang 2009b, Thali 2010, Sano 2013, Rajamohan 2016, Yu 2016, Alesutan 2011, Rajamohan 2010, Singh 2020]; AMP-activated protein kinase alpha1 [Crawford 2005]; AMPK1 [Crawford 2005]; HDAC5 kinase [McGee 2008]; adenosine 5-monophosphate-activated protein kinase [Osler 2008]; adenosine monophosphate-activated protein kinase [Christ-Crain 2008, Caligiuri 2008, Singh 2020]; 5'-AMP-activated protein kinase catalytic subunit alpha-1 [Thali 2010]; 5'-AMP-activated protein kinase [Sano 2013]; AMPKalpha [Sano 2013]; AMPK-223 [Rajamohan 2010]; AMP-activated kinase [Singh 2020]; AMPKalpha (isoform) [Singh 2020]

References:
[Stapleton 1996] Stapleton, D.; Mitchelhill, K.I.; Gao, G.; Widmer, J.; Michell, B.J.; Teh, T.; House, C.M.; Fernandez, C.S.; Cox, T.; Witters, L.A.; Kemp, B.E. Mammalian AMP-activated protein kinase subfamily (1996), J. Biol. Chem., 271, 611-614.
[Wang 2002] Wang, W.; Fan, J.; Yang, X.; Furer-Galban, S.; Lopez de Silanes, I.; von Kobbe, C.; Guo, J.; Georas, S.N.; Foufelle, F.; Hardie, D.G.; Carling, D.; Gorospe, M. AMP-activated kinase regulates cytoplasmic HuR (2002), Mol. Cell. Biol., 22, 3425-3436.
[Hopkins 2003] Hopkins, T.A.; Dyck, J.R.B.; Lopaschuk, G.D. AMP-activated protein kinase regulation of fatty acid oxidation in the ischaemic heart (2003), Biochem. Soc. Trans., 31, 207-212.
[Beg 1984b] Beg, Z.H.; Stonik, J.A.; Brewer, B. Human hepatic 3-hydroxy-3-methylglutaryl coenzyme A reductase: evidence for the regulation of enzymic activity by a bicyclic phosphorylation cascade (1984), Biochem. Biophys. Res. Commun., 119, 488-498.
[Winder 1999] Winder, W.W.; Hardie, D.G. AMP-activated protein kinase, a metabolic master switch: possible roles in type 2 diabetes (1999), Am. J. Physiol., 277, E1-10.
[Hamilton 2001] Hamilton, S.R.; Stapleton, D.; O'Donnell, J.B.; Kung, J.T.; Dalal, S.R.; Kemp, B.E.; Witters, L.A. An activating mutation in the g1 subunit of the AMP-activated protein kinase (2001), FEBS Lett., 500, 163-168.
[Morrow 2003] Morrow, V.A.; Foufelle, F.; Connell, J.M.; Petrie, J.R.; Gould, G.W.; Salt, I.P. Direct activation of AMP-activated protein kinase stimulates nitric-oxide synthesis in human aortic endothelial cells (2003), J. Biol. Chem., 278, 31629-31639.
[Zang 2004] Zang, M.; Zuccollo, A.; Hou, X.; Nagata, D.; Walsh, K.; Herscovitz, H.; Brecher, P.; Ruderman, N.B.; Cohen, R.A. AMP-activated protein kinase is required for the lipid-lowering effect of metformin in insulin-resistant human HepG2 cells (2004), J. Biol. Chem., 279, 47898-47905.
[Crawford 2005] Crawford, R.M.; Treharne, K.J.; Best, O.G.; Muimo, R.; Riemen, C.E.; Mehta, A A novel physical and functional association between nucleoside diphosphate kinase A and AMP-activated protein kinase alpha1 in liver and lung (2005), Biochem. J., 392, 201-209.
[Browne 2004] Browne, G.J.; Finn, S.G.; Proud, C.G. Stimulation of the AMP-activated protein kinase leads to activation of eukaryotic elongation factor 2 kinase and to its phosphorylation at a novel site, serine 398 (2004), J. Biol. Chem., 279, 12220-12231.
[Li 2008] Li, X.; Han, Y.; Pang, W.; Li, C.; Xie, X.; Shyy, J.Y.; Zhu, Y. AMP-activated protein kinase promotes the differentiation of endothelial progenitor cells (2008), Arterioscler. Thromb. Vasc. Biol., 28, 1789-1795.
[Viana 2008] Viana, R.; Aguado, C.; Esteban, I.; Moreno, D.; Viollet, B.; Knecht, E.; Sanz, P. Role of AMP-activated protein kinase in autophagy and proteasome function (2008), Biochem. Biophys. Res. Commun., 369, 964-968.
[Witczak 2008] Witczak, C.A.; Sharoff, C.G.; Goodyear, L.J. AMP-activated protein kinase in skeletal muscle: from structure and localization to its role as a master regulator of cellular metabolism (2008), Cell. Mol. Life Sci., 65, 3737-3755.
[McGee 2008] McGee, S.L.; van Denderen, B.J.; Howlett, K.F.; Mollica, J.; Schertzer, J.D.; Kemp, B.E.; Hargreaves, M. AMP-activated protein kinase regulates GLUT4 transcription by phosphorylating histone deacetylase 5 (2008), Diabetes, 57, 860-867.
[Osler 2008] Osler, M.E.; Zierath, J.R. Adenosine 5-monophosphate-activated protein kinase regulation of fatty acid oxidation in skeletal muscle (2008), Endocrinology, 149, 935-941.
[Christ-Crain 2008] Christ-Crain, M.; Kola, B.; Lolli, F.; Fekete, C.; Seboek, D.; Wittmann, G.; Feltrin, D.; Igreja, S.C.; Ajodha, S.; Harvey-White, J.; Kunos, G.; Mueller, B.; Pralong, F.; Aubert, G.; Arnaldi, G.; Giacchetti, G.; Boscaro, M.; Grossman, A.B.; Korbonits, M. AMP-activated protein kinase mediates glucocorticoid-induced metabolic changes: a novel mechanism in Cushings syndrome (2008), FASEB J., 22, 1672-1683.
[Hardie 2008] Hardie, D.G. Role of AMP-activated protein kinase in the metabolic syndrome and in heart disease (2008), FEBS Lett., 582, 81-89.
[Caligiuri 2008] Caligiuri, A.; Bertolani, C.; Guerra, C.T.; Aleffi, S.; Galastri, S.; Trappoliere, M.; Vizzutti, F.; Gelmini, S.; Laffi, G.; Pinzani, M.; Marra, F. Adenosine monophosphate-activated protein kinase modulates the activated phenotype of hepatic stellate cells (2008), Hepatology, 47, 668-676.
[Boyle 2008] Boyle, J.G.; Logan, P.J.; Ewart, M.; Reihill, J.A.; Ritchie, S.A.; Connell, J.M.; Cleland, S.J.; Salt, I.P. Rosiglitazone stimulates nitric oxide synthesis in human aortic endothelial cells via AMP-activated protein kinase (2008), J. Biol. Chem., 283, 11210-11217.
[Cao 2008] Cao, C.; Lu, S.; Kivlin, R.; Wallin, B.; Card, E.; Bagdasarian, A.; Tamakloe, T.; Chu, W.M.; Guan, K.L.; Wan, Y. AMP-activated protein kinase contributes to UV- and H2O2-induced apoptosis in human skin keratinocytes (2008), J. Biol. Chem., 283, 28897-28908.
[Miyamoto 2008] Miyamoto, T.; Oshiro, N.; Yoshino, K.; Nakashima, A.; Eguchi, S.; Takahashi, M.; Ono, Y.; Kikkawa, U.; Yonezawa, K. AMP-activated protein kinase phosphorylates Golgi-specific brefeldin A resistance factor 1 at Thr1337 to induce disassembly of Golgi apparatus (2008), J. Biol. Chem., 283, 4430-4438.
[Iseli 2008] Iseli, T.J.; Oakhill, J.S.; Bailey, M.F.; Wee, S.; Walter, M.; van Denderen, B.J.; Castelli, L.A.; Katsis, F.; Witters, L.A.; Stapleton, D.; Macaulay, S.L.; Michell, B.J.; Kemp, B.E. AMP-activated protein kinase subunit interactions: beta1:gamma1 association requires beta1 Thr-263 and Tyr-267 (2008), J. Biol. Chem., 283, 4799-4807.
[Han 2009] Han, J.H.; Ahn, Y.H.; Choi, K.Y.; Hong, S.H. Involvement of AMP-activated protein kinase and p38 mitogen-activated protein kinase in 8-Cl-cAMP-induced growth inhibition (2009), J. Cell. Physiol., 218, 104-112.
[Irrcher 2008] Irrcher, I.; Ljubicic, V.; Kirwan, A.F.; Hood, D.A. AMP-activated protein kinase-regulated activation of the PGC-1alpha promoter in skeletal muscle cells (2008), PLoS ONE, 3, e3614.
[Hegarty 2009] Hegarty, B.D.; Turner, N.; Cooney, G.J.; Kraegen, E.W. Insulin resistance and fuel homeostasis: the role of AMP-activated protein kinase (2009), Acta Physiol. (Oxf.), 196, 129-145.
[Oakhill 2009] Oakhill, J.S.; Scott, J.W.; Kemp, B.E. Structure and function of AMP-activated protein kinase (2009), Acta Physiol. (Oxf.), 196, 3-14.
[McBride 2009] McBride, A.; Hardie, D.G. AMP-activated protein kinase--a sensor of glycogen as well as AMP and ATP? (2009), Acta Physiol. (Oxf.), 196, 99-113.
[Choi 2010] Choi, J.S.; Park, C.; Jeong, J.W. AMP-activated protein kinase is activated in Parkinsons disease models mediated by 1-methyl-4-phenyl-1,2,3,6-tetrahydropyridine (2010), Biochem. Biophys. Res. Commun., 391, 147-151.
[Vazquez-Martin 2009] Vazquez-Martin, A.; Oliveras-Ferraros, C.; Menendez, J.A. The active form of the metabolic sensor: AMP-activated protein kinase (AMPK) directly binds the mitotic apparatus and travels from centrosomes to the spindle midzone during mitosis and cytokinesis (2009), Cell Cycle, 8, 2385-2398.
[Zou 2008] Zou, M.H.; Wu, Y. AMP-activated protein kinase activation as a strategy for protecting vascular endothelial function (2008), Clin. Exp. Pharmacol. Physiol., 35, 535-545.
[Li 2010] Li, C.; Keaney, J.F. AMP-activated protein kinase: a stress-responsive kinase with implications for cardiovascular disease (2010), Curr. Opin. Pharmacol., 10, 111-115.
[Choi 2008] Choi, H.C.; Song, P.; Xie, Z.; Wu, Y.; Xu, J.; Zhang, M.; Dong, Y.; Wang, S.; Lau, K.; Zou, M.H. Reactive nitrogen species is required for the activation of the AMP-activated protein kinase by statin in vivo (2008), J. Biol. Chem., 283, 20186-20197.
[Qin 2008] Qin, S.; De Vries, G.W. alpha2 But not alpha1 AMP-activated protein kinase mediates oxidative stress-induced inhibition of retinal pigment epithelium cell phagocytosis of photoreceptor outer segments (2008), J. Biol. Chem., 283, 6744-6751.
[Scharl 2009] Scharl, M.; Paul, G.; Barrett, K.E.; McCole, D.F. AMP-activated protein kinase mediates the interferon-gamma-induced decrease in intestinal epithelial barrier function (2009), J. Biol. Chem., 284, 27952-27963.
[Kola 2008] Kola, B. Role of AMP-activated protein kinase in the control of appetite (2008), J. Neuroendocrinol., 20, 942-951.
[Gusarova 2009] Gusarova, G.A.; Dada, L.A.; Kelly, A.M.; Brodie, C.; Witters, L.A.; Chandel, N.S.; Sznajder, J.I. Alpha1-AMP-activated protein kinase regulates hypoxia-induced Na,K-ATPase endocytosis via direct phosphorylation of protein kinase C zeta (2009), Mol. Cell. Biol., 29, 3455-3464.
[Hien 2010] Hien, T.T.; Kim, H.G.; Han, E.H.; Kang, K.W.; Jeong, H.G. Molecular mechanism of suppression of MDR1 by puerarin from Pueraria lobata via NF-kappaB pathway and cAMP-responsive element transcriptional activity-dependent up-regulation of AMP-activated protein kinase in breast cancer MCF-7/adr cells (2010), Mol. Nutr. Food Res., 54, 918-928.
[Spasic 2009] Spasic, M.R.; Callaerts, P.; Norga, K.K. AMP-activated protein kinase (AMPK) molecular crossroad for metabolic control and survival of neurons (2009), Neuroscientist, 15, 309-316.
[Khanal 2010] Khanal, P.; Oh, W.K.; Thuong, P.T.; Cho, S.D.; Choi, H.S. 24-hydroxyursolic acid from the leaves of the Diospyros kaki (Persimmon) induces apoptosis by activation of AMP-activated protein kinase (2010), Planta Med., 76, 689-693.
[Zhang 2009b] Zhang, H.S.; Wu, M.R. SIRT1 regulates Tat-induced HIV-1 transactivation through activating AMP-activated protein kinase (2009), Virus Res., 146, 51-57.
[Thali 2010] Thali, R.F.; Tuerk, R.D.; Scholz, R.; Yoho-Auchli, Y.; Brunisholz, R.A.; Neumann, D. Novel candidate substrates of AMP-activated protein kinase identified in red blood cell lysates (2010), Biochem. Biophys. Res. Commun., 398, 296-301.
[Sano 2013] Sano, S.; Sakagami, R.; Sekiguchi, M.; Hidaka, M. Stabilization of MAPO1 by specific binding with folliculin and AMP-activated protein kinase in O6-methylguanine-induced apoptosis (2013), Biochem. Biophys. Res. Commun., 430, 810-815.
[Rajamohan 2016] Rajamohan, F.; Reyes, A.R.; Frisbie, R.K.; Hoth, L.R.; Sahasrabudhe, P.; Magyar, R.; Landro, J.A.; Withka, J.M.; Caspers, N.L.; Calabrese, M.F.; Ward, J.; Kurumbail, R.G. Probing the enzyme kinetics, allosteric modulation and activation of alpha1- and alpha2-subunit-containing AMP-activated protein kinase (AMPK) heterotrimeric complexes by pharmacological and physiological activators (2016), Biochem. J., 473, 581-592.
[Yu 2016] Yu, D.; Peng, Y.; Ayaz-Guner, S.; Gregorich, Z.R.; Ge, Y. Comprehensive characterization of AMP-activated protein kinase catalytic domain by top-down mass spectrometry (2016), J. Am. Soc. Mass Spectrom., 27, 220-232.
[Alesutan 2011] Alesutan, I.; Foeller, M.; Sopjani, M.; Dermaku-Sopjani, M.; Zelenak, C.; Froehlich, H.; Velic, A.; Fraser, S.; Kemp, B.E.; Seebohm, G.; Voelkl, H.; Lang, F. Inhibition of the heterotetrameric K+ channel KCNQ1/KCNE1 by the AMP-activated protein kinase (2011), Mol. Membr. Biol., 28, 79-89.
[Rajamohan 2010] Rajamohan, F.; Harris, M.S.; Frisbie, R.K.; Hoth, L.R.; Geoghegan, K.F.; Valentine, J.J.; Reyes, A.R.; Landro, J.A.; Qiu, X.; Kurumbail, R.G. Escherichia coli expression, purification and characterization of functional full-length recombinant alpha2beta2gamma3 heterotrimeric complex of human AMP-activated protein kinase (2010), Protein Expr. Purif., 73, 189-197.
[Singh 2020] Singh, S.; Singh, P.K.; Suhail, H.; Arumugaswami, V.; Pellett, P.E.; Giri, S.; Kumar, A. Adenosine monophosphate-activated protein kinase restricts Zika virus replication in endothelial cells by potentiating innate antiviral responses and inhibiting glycolysis (2020), J. Immunol., 204, 1810-1824 .